NOX4 (NADPH oxidase 4)
Homo sapiens, PhosphoSitePlus regulatory sites

Protein type: Cell cycle regulation; EC 1.6.3.-; Membrane protein, integral; Membrane protein, multi-pass; Nucleolus; Oxidoreductase
UniProt: Q9NPH5

Modified sites with a known effect (2):
- Y491 phosphorylation: WQENRPDyVNIQLYL | domain NAD_binding_6 | function: molecular association, regulation | process: cell growth, induced | protein binding: GRB2 (induced); SHPS1 (induced) | note: mediated by Grb2; Grb2 recruitment to SHPS1 | PMID 23612968
- Y566 phosphorylation: LSNQNNSyGTRFEYN | function: molecular association, regulation; enzymatic activity, inhibited | protein binding: CYBA (disrupted) | PMID 27525436
